Pathway figure: Neuropilin-1 modulates TGFB signaling to drive glioblastoma growth and recurrence after anti-angiogenic therapy
Paper: Neuropilin-1 modulates TGFβ signaling to drive glioblastoma growth and recurrence after anti-angiogenic therapy. Sam C. Kwiatkowski, et al. PLoS One. 2017;12(9):e0185065. PMC5609745, F6

Caption: (A); Nrp1 is expressed in GBM cells, where it along with canonical TGFβ receptors, serves as a co-receptor for TGFβs. Nrp1 enhances canonical TGFβ receptor signaling in GBM cells. In addition, Nrp1 in GBM cells can influence TGFβ receptor signaling in vascular endothelial cells and probably other cells in the tumor microenvironment. Nrp1 can also regulate VEGF-A signaling in GBM cells and in endothelial cells of the tumor microenvironment. (B); Targeting the VEGF-A pathway with bevacizumab disrupts the Nrp1-dependent balance in VEGF-A versus TGFβ signaling pathway by down-regulating Nrp1 expression In GBM cells, thus promoting neovascularization and tumor recurrence in response to VEGF-A neutralization.
